Pathway figure: Neutrophil dysfunction: involvement of molecules, indicated through red circles which can cause inflammatory bowel disease
Paper: Genetics on early onset inflammatory bowel disease: An update. Johnson Nameirakpam, et al. Genes Dis. 2020 Mar;7(1):93-106. PMC7063406, F3

Caption: Neutrophil dysfunction: involvement of molecules, indicated through red circles which can cause inflammatory bowel disease. a. Subunits of nicotinamide adenine dinucleotide phosphate (NADPH) oxidase are involved in secreting reactive oxygen species (ROS). b. Glucose-6-phosphate dehydrogenase (G6PT) transports glucose from cytoplasm to endoplasmic reticulum. G6PTase-α phosphorylates glucose to continue glycolysis. c. Integrin on binding to its substrate, initiates AKT pathway and helps in cell survival.
